SBML model, repository popellab/SPQSP_PDAC: Immune Oncology Model (part 3 of 6)

137. Reaction_137: CTLA4 [syn_CD8_C1] + CD80_CTLA4 [syn_CD8_C1] <=> CTLA4_CD80_CTLA4 [syn_CD8_C1]
   rate = (2 * mwca312fd3_d8ba_4758_8e31_38db752910d7 * mwdec60634_eb88_4be5_8f9b_d3ce53f11577 * mw725738ca_f4df_48d5_9873_5da0b9c74442 - 2 * mw08e8f9bb_5702_49f3_a3ac_0c34cc675106 * mw2e52b373_c76e_4082_9ebc_5e46c1ec2c1e) * mw3195a6cf_701e_4d5f_b7bb_3fd0b5ca5ce5
   binding and unbinding of CTLA4 and CD80-CTLA4 in synapse
138. Reaction_138: CD80 [syn_CD8_C1] + CTLA4_CD80_CTLA4 [syn_CD8_C1] <=> CD80_CTLA4_CD80_CTLA4 [syn_CD8_C1]
   rate = (4 * mwca312fd3_d8ba_4758_8e31_38db752910d7 * mwa051dfa9_7b5d_4955_b0a9_838e930d6b1a * mw2e52b373_c76e_4082_9ebc_5e46c1ec2c1e - mw08e8f9bb_5702_49f3_a3ac_0c34cc675106 * mwd3c74216_1363_4b84_a3f8_0fe7cc1b7c85) * mw3195a6cf_701e_4d5f_b7bb_3fd0b5ca5ce5
   binding and unbinding of CD80 and CTLA4-CD80-CTLA4 in synapse
139. Reaction_139: CD80_CTLA4 [syn_CD8_C1] + CD80 [syn_CD8_C1] <=> CD80_CTLA4_CD80 [syn_CD8_C1]
   rate = (2 * mwca312fd3_d8ba_4758_8e31_38db752910d7 * mw725738ca_f4df_48d5_9873_5da0b9c74442 * mwa051dfa9_7b5d_4955_b0a9_838e930d6b1a - 2 * mw08e8f9bb_5702_49f3_a3ac_0c34cc675106 * mwa111c0bb_03fb_4ec6_83ed_3442289c6b2a) * mw3195a6cf_701e_4d5f_b7bb_3fd0b5ca5ce5
   binding and unbinding of CD80-CTLA4 and CD80 in synapse
140. Reaction_140: CTLA4 [syn_CD8_C1] + CD80_CTLA4_CD80 [syn_CD8_C1] <=> CD80_CTLA4_CD80_CTLA4 [syn_CD8_C1]
   rate = (4 * mwca312fd3_d8ba_4758_8e31_38db752910d7 * mwdec60634_eb88_4be5_8f9b_d3ce53f11577 * mwa111c0bb_03fb_4ec6_83ed_3442289c6b2a - mw08e8f9bb_5702_49f3_a3ac_0c34cc675106 * mwd3c74216_1363_4b84_a3f8_0fe7cc1b7c85) * mw3195a6cf_701e_4d5f_b7bb_3fd0b5ca5ce5
   binding and unbinding of CTLA4 and CD80-CTLA4-CD80 in synapse
141. Reaction_141: CTLA4 [syn_CD8_C1] + CD86 [syn_CD8_C1] <=> CD86_CTLA4 [syn_CD8_C1]
   rate = (2 * mw1092676c_0e38_4ec1_a66c_0671f5e2c329 * mwdec60634_eb88_4be5_8f9b_d3ce53f11577 * mw092e5c07_8244_4d64_843f_143851d45537 - mwad5c77d5_b4db_40f9_afda_17648eaad325 * mw89c2a64a_0b67_40fb_9a9e_ae89ebb7c875) * mw3195a6cf_701e_4d5f_b7bb_3fd0b5ca5ce5
   binding and unbinding of CTLA4 and CD86 in synapse
142. Reaction_142: CD86_CTLA4 [syn_CD8_C1] + CD86 [syn_CD8_C1] <=> CD86_CTLA4_CD86 [syn_CD8_C1]
   rate = (mw1092676c_0e38_4ec1_a66c_0671f5e2c329 * mw89c2a64a_0b67_40fb_9a9e_ae89ebb7c875 * mw092e5c07_8244_4d64_843f_143851d45537 - 2 * mwad5c77d5_b4db_40f9_afda_17648eaad325 * mwf06ebcea_fef9_4616_817b_182e018d1272) * mw3195a6cf_701e_4d5f_b7bb_3fd0b5ca5ce5
   binding and unbinding of CD86-CTLA4 and CD86 in synapse
143. Reaction_143: CTLA4 [syn_CD8_C1] <=> CTLA4_aCTLA4 [syn_CD8_C1]
   rate = (4 * mwdea633ac_727e_4453_87ab_6a355b15c80f * mwdec60634_eb88_4be5_8f9b_d3ce53f11577 * mw370de411_61ce_488a_bb85_c665da80c326 / mw0a94e3c0_db2f_4363_afb4_bf9e33868cb9 - mwab57e28f_f05f_4d6b_baa3_aac724ee62f6 * mwb0317f15_2dac_48d2_b2a8_4601c66dee14) * mw3195a6cf_701e_4d5f_b7bb_3fd0b5ca5ce5
   binding and unbinding of CTLA4 to aCTLA4 on CD8 surface in synapse
144. Reaction_144: CTLA4_aCTLA4 [syn_CD8_C1] + CTLA4 [syn_CD8_C1] <=> CTLA4_aCTLA4_CTLA4 [syn_CD8_C1]
   rate = (2 * mw03ffa7a7_caaa_4cc1_b0b7_c564b29f637a * mwdea633ac_727e_4453_87ab_6a355b15c80f * mwdec60634_eb88_4be5_8f9b_d3ce53f11577 * mwb0317f15_2dac_48d2_b2a8_4601c66dee14 - 2 * mwab57e28f_f05f_4d6b_baa3_aac724ee62f6 * mwca2488ac_375f_44e4_b1b3_c2b88f50650d) * mw3195a6cf_701e_4d5f_b7bb_3fd0b5ca5ce5
   binding and unbinding of CTLA4 to aCTLA4 on CD8 surface in synapse
145. Reaction_145: CD80m [syn_CD8_C1] + CD80m [syn_CD8_C1] <=> CD80 [syn_CD8_C1]
   rate = (mwa64ccb50_c86e_492c_ae99_e77c2b657e1b * mwc9377707_6a48_4e3c_98ae_1b4f099195dd * mwc9377707_6a48_4e3c_98ae_1b4f099195dd - mwb7b6dffd_7e4a_4b79_bdcd_254a69d06ba5 * mwa051dfa9_7b5d_4955_b0a9_838e930d6b1a) * mw3195a6cf_701e_4d5f_b7bb_3fd0b5ca5ce5
   self-association and dissociation of CD80 monomers in synapse
146. Reaction_146: CD80m [syn_CD8_C1] + PDL1 [syn_CD8_C1] <=> PDL1_CD80 [syn_CD8_C1]
   rate = (mw88afd67e_f430_4c4c_bec6_53458afdd629 * mwc9377707_6a48_4e3c_98ae_1b4f099195dd * mw8d43959d_9ae5_4052_8a1a_2a02fa59f982 - mwec734bd3_e9a5_4146_87ff_489639a8c1fb * mw9f40b50b_db7c_4bf5_af88_da4c8836825a) * mw3195a6cf_701e_4d5f_b7bb_3fd0b5ca5ce5
   binding and unbinding of CD80 and PDL1 in synapse
147. Reaction_147: PDL1_CD80 [syn_CD8_C1] + CD28 [syn_CD8_C1] <=> PDL1_CD80_CD28 [syn_CD8_C1]
   rate = (mw9bf3cdab_bc2f_46bf_a744_da6e6f3ff67c * mw9f40b50b_db7c_4bf5_af88_da4c8836825a * mw33dce2b1_47c5_4799_b51b_832da60e80e9 - mw3443cae3_f215_4e9e_94c4_f06868bfe919 * mwfa8f1341_73f3_40fd_8e39_2c971ddd7f89) * mw3195a6cf_701e_4d5f_b7bb_3fd0b5ca5ce5
   binding and unbinding of PDL1-CD80 and CD28 in synapse
148. Reaction_148: PDL1_CD80 [syn_CD8_C1] + CTLA4 [syn_CD8_C1] <=> PDL1_CD80_CTLA4 [syn_CD8_C1]
   rate = (2 * mwca312fd3_d8ba_4758_8e31_38db752910d7 * mw9f40b50b_db7c_4bf5_af88_da4c8836825a * mwdec60634_eb88_4be5_8f9b_d3ce53f11577 - mw08e8f9bb_5702_49f3_a3ac_0c34cc675106 * mw4fd3a6e1_a035_4d82_a036_88ca9039c217) * mw3195a6cf_701e_4d5f_b7bb_3fd0b5ca5ce5
   binding and unbinding of PDL1-CD80 and CTLA4 in synapse
149. Reaction_149: TPDL1 [syn_CD8_C1] <=> TPDL1_aPDL1 [syn_CD8_C1]
   rate = (2 * mw625882e5_6cc5_4ed5_ab14_9280167293e6 * mw0df360b6_9ac6_4a08_8ca6_8621a390e574 * mw34d14913_d1f8_4fa1_a743_a13461867cf8 / mw9fe26a66_7d9b_4d0b_a9e1_a0f3a0a70412 - mw212f9abf_90a1_4c57_8260_a104f95b1159 * mw90284782_45ab_4164_99b7_0af9fe00b1d0) * mw3195a6cf_701e_4d5f_b7bb_3fd0b5ca5ce5
   binding and unbinding of PDL1 to aPDL1 on C1 surface in synapse
150. Reaction_150: TPDL1_aPDL1 [syn_CD8_C1] + TPDL1 [syn_CD8_C1] <=> TPDL1_aPDL1_TPDL1 [syn_CD8_C1]
   rate = (mwcf774ecf_e582_4170_b4c0_523dfa1f551d * mw625882e5_6cc5_4ed5_ab14_9280167293e6 * mw0df360b6_9ac6_4a08_8ca6_8621a390e574 * mw90284782_45ab_4164_99b7_0af9fe00b1d0 - 2 * mw212f9abf_90a1_4c57_8260_a104f95b1159 * mw8415b5a2_a736_441d_a1af_444254e428a6) * mw3195a6cf_701e_4d5f_b7bb_3fd0b5ca5ce5
   binding and unbinding of PDL1 to PDL1-aPDL1 on C1 surface in synapse
151. Reaction_151: (nothing) => PDL1 [syn_CD8_APC]
   rate = mwf992d5e2_1989_49fc_944a_52cc8ebf5cbb * mwb2ccf7c6_c4e4_4a20_83ea_a8eb8bd4c7e9 / (mwb2ccf7c6_c4e4_4a20_83ea_a8eb8bd4c7e9 + mwaa762233_f1fb_4956_b061_0a625f492442) * (1 - mwbcd070b8_c822_48be_9075_4b2af70057c2 / (mwc7f41c2a_3dea_4fca_af4c_8beafc3c98aa * mw16bcfc9b_aac5_4cb8_a902_714d80498de8 / mwdae4b078_3940_4ae3_90ee_d2e8da02e2e5))
   Translocation of PDL1 between cell surface and cytoplasm
152. Reaction_152: (nothing) => PDL2 [syn_CD8_APC]
   rate = mwf992d5e2_1989_49fc_944a_52cc8ebf5cbb * mw7492f690_49cd_4b46_b5b1_fd4d21ac7173 * mwb2ccf7c6_c4e4_4a20_83ea_a8eb8bd4c7e9 / (mwb2ccf7c6_c4e4_4a20_83ea_a8eb8bd4c7e9 + mwaa762233_f1fb_4956_b061_0a625f492442) * (1 - mw29447fa7_e975_4e61_ab90_8228dfc66361 / (mwc7f41c2a_3dea_4fca_af4c_8beafc3c98aa * mw16bcfc9b_aac5_4cb8_a902_714d80498de8 / mwdae4b078_3940_4ae3_90ee_d2e8da02e2e5 * mw7492f690_49cd_4b46_b5b1_fd4d21ac7173))
   Translocation of PDL2 between cell surface and cytoplasm
153. Reaction_153: (nothing) => PDL1 [syn_CD8_APC]
   rate = mw48620263_f54c_4414_adb4_2ac50e0e53af * (mwc7f41c2a_3dea_4fca_af4c_8beafc3c98aa / mwdae4b078_3940_4ae3_90ee_d2e8da02e2e5 - mwbcd070b8_c822_48be_9075_4b2af70057c2) * mwc12c0d75_f4f7_4813_b9e6_bb69950e9383
   Translocation of PDL1 between cell surface and cytoplasm
154. Reaction_154: (nothing) => PDL2 [syn_CD8_APC]
   rate = mw48620263_f54c_4414_adb4_2ac50e0e53af * (mwc7f41c2a_3dea_4fca_af4c_8beafc3c98aa / mwdae4b078_3940_4ae3_90ee_d2e8da02e2e5 * mw7492f690_49cd_4b46_b5b1_fd4d21ac7173 - mw29447fa7_e975_4e61_ab90_8228dfc66361) * mwc12c0d75_f4f7_4813_b9e6_bb69950e9383
   Translocation of PDL2 between cell surface and cytoplasm
155. Reaction_155: PD1 [syn_CD8_APC] + PDL1 [syn_CD8_APC] <=> PD1_PDL1 [syn_CD8_APC]
   rate = (mwb438f411_db96_4ee3_bb98_8b90ec6904db * mwa4deb752_2788_4b86_805b_00cc708d63c9 * mw4cc2b9fa_881b_46df_8eeb_438cbb923440 - mw3fef35da_9a23_46b6_8bb4_ae040ca857e2 * mwf51a444b_504c_4c3e_b1fd_ed75adb746d7) * mwc12c0d75_f4f7_4813_b9e6_bb69950e9383
   binding and unbinding of PD1 PDL1 in synapse
156. Reaction_156: PD1 [syn_CD8_APC] + PDL2 [syn_CD8_APC] <=> PD1_PDL2 [syn_CD8_APC]
   rate = (mw0f8d95cb_6764_4451_92d5_835d2fbeed91 * mwa4deb752_2788_4b86_805b_00cc708d63c9 * mw7fa118bb_a27b_4db5_9321_c9d34f074098 - mw09a4260a_a6c3_4423_b291_bb75f5146a39 * mwa184768e_cc93_4eb5_a171_bcce73d55861) * mwc12c0d75_f4f7_4813_b9e6_bb69950e9383
   binding and unbinding of PD1 PDL2 in synapse
157. Reaction_157: PD1 [syn_CD8_APC] <=> PD1_aPD1 [syn_CD8_APC]
   rate = (2 * mw8553ebbd_0093_46ac_806b_70e8ddc319d5 * mwa4deb752_2788_4b86_805b_00cc708d63c9 * mw179a1da8_d22d_4461_8389_a4a4be2bf954 / mw6d45d713_0c2d_4d5d_8120_40bead0547ea - mwaee72a90_408a_41e2_ab7f_051e8f560e7a * mw20aa9724_b590_41cc_9b80_0597e23a327e) * mwc12c0d75_f4f7_4813_b9e6_bb69950e9383
   binding and unbinding of PD1 to aPD1 on CD8 surface in synapse
158. Reaction_158: PD1_aPD1 [syn_CD8_APC] + PD1 [syn_CD8_APC] <=> PD1_aPD1_PD1 [syn_CD8_APC]
   rate = (mw354a7867_ee50_4b26_84b5_9e96f0090ed7 * mw8553ebbd_0093_46ac_806b_70e8ddc319d5 * mwa4deb752_2788_4b86_805b_00cc708d63c9 * mw20aa9724_b590_41cc_9b80_0597e23a327e - 2 * mwaee72a90_408a_41e2_ab7f_051e8f560e7a * mw917cbb7b_7826_4d35_9727_09f11ceec01b) * mwc12c0d75_f4f7_4813_b9e6_bb69950e9383
   binding and unbinding of PD1 to PD1-aPD1 on CD8 surface in synapse
159. Reaction_159: PDL1 [syn_CD8_APC] <=> PDL1_aPDL1 [syn_CD8_APC]
   rate = (2 * mw625882e5_6cc5_4ed5_ab14_9280167293e6 * mw4cc2b9fa_881b_46df_8eeb_438cbb923440 * mw37a7113f_646b_4e3d_ac1d_dc691b85f166 / mw113945fb_afd9_4d2f_a524_05d52d225e25 - mw212f9abf_90a1_4c57_8260_a104f95b1159 * mwf139f6e3_1b3a_46bf_9809_9d1ea4629adf) * mwc12c0d75_f4f7_4813_b9e6_bb69950e9383
   binding and unbinding of PDL1 to aPDL1 on APC surface in synapse
160. Reaction_160: PDL1_aPDL1 [syn_CD8_APC] + PDL1 [syn_CD8_APC] <=> PDL1_aPDL1_PDL1 [syn_CD8_APC]
   rate = (mwcf774ecf_e582_4170_b4c0_523dfa1f551d * mw625882e5_6cc5_4ed5_ab14_9280167293e6 * mw4cc2b9fa_881b_46df_8eeb_438cbb923440 * mwf139f6e3_1b3a_46bf_9809_9d1ea4629adf - 2 * mw212f9abf_90a1_4c57_8260_a104f95b1159 * mwbe0cbdd8_c821_4b62_a82a_1d2108d7858d) * mwc12c0d75_f4f7_4813_b9e6_bb69950e9383
   binding and unbinding of PDL1 to PDL1-aPDL1 on APC surface in synapse
161. Reaction_161: CD28 [syn_CD8_APC] + CD80 [syn_CD8_APC] <=> CD28_CD80 [syn_CD8_APC]
   rate = (2 * mw9bf3cdab_bc2f_46bf_a744_da6e6f3ff67c * mw1bd5e053_05bd_4e11_8fe5_0f6ff441b9a2 * mwb4781315_e1db_4fc6_973a_26d8396b6ece - mw3443cae3_f215_4e9e_94c4_f06868bfe919 * mwa846a675_3dae_40bb_8005_e4c6c53488f4) * mwc12c0d75_f4f7_4813_b9e6_bb69950e9383
   binding and unbinding of CD28 and CD80 in synapse
162. Reaction_162: CD28_CD80 [syn_CD8_APC] + CD28 [syn_CD8_APC] <=> CD28_CD80_CD28 [syn_CD8_APC]
   rate = (mw9bf3cdab_bc2f_46bf_a744_da6e6f3ff67c * mw1bd5e053_05bd_4e11_8fe5_0f6ff441b9a2 * mwa846a675_3dae_40bb_8005_e4c6c53488f4 - 2 * mw3443cae3_f215_4e9e_94c4_f06868bfe919 * mwd4fd2fb0_4d72_41bd_93a8_cfba646b8fbd) * mwc12c0d75_f4f7_4813_b9e6_bb69950e9383
   binding and unbinding of CD28-CD80 and CD28 in synapse
163. Reaction_163: CD28 [syn_CD8_APC] + CD86 [syn_CD8_APC] <=> CD28_CD86 [syn_CD8_APC]
   rate = (mw86d6bc48_1e82_4202_9dc7_daeb2de00370 * mw1bd5e053_05bd_4e11_8fe5_0f6ff441b9a2 * mwce1243eb_d1f1_4cb4_bdbb_ea50c391bd30 - mw664726cf_2581_47ca_b2a6_c9b706f8865c * mw79723a72_8d92_4c38_8d39_d2c3ee78a406) * mwc12c0d75_f4f7_4813_b9e6_bb69950e9383
   binding and unbinding of CD28 and CD86 in synapse
164. Reaction_164: CTLA4 [syn_CD8_APC] + CD80 [syn_CD8_APC] <=> CD80_CTLA4 [syn_CD8_APC]
   rate = (4 * mwca312fd3_d8ba_4758_8e31_38db752910d7 * mw9ae569ae_3b33_45b6_9a50_834d8f3f5aac * mwb4781315_e1db_4fc6_973a_26d8396b6ece - mw08e8f9bb_5702_49f3_a3ac_0c34cc675106 * mwf371886a_7761_47e4_b511_2613efe789fd) * mwc12c0d75_f4f7_4813_b9e6_bb69950e9383
   binding and unbinding of CTLA4 and CD80 in synapse
165. Reaction_165: CTLA4 [syn_CD8_APC] + CD80_CTLA4 [syn_CD8_APC] <=> CTLA4_CD80_CTLA4 [syn_CD8_APC]
   rate = (2 * mwca312fd3_d8ba_4758_8e31_38db752910d7 * mw9ae569ae_3b33_45b6_9a50_834d8f3f5aac * mwf371886a_7761_47e4_b511_2613efe789fd - 2 * mw08e8f9bb_5702_49f3_a3ac_0c34cc675106 * mwa6ecee82_0ba9_4e63_8780_1f87ee6a4f25) * mwc12c0d75_f4f7_4813_b9e6_bb69950e9383
   binding and unbinding of CTLA4 and CD80-CTLA4 in synapse
166. Reaction_166: CD80 [syn_CD8_APC] + CTLA4_CD80_CTLA4 [syn_CD8_APC] <=> CD80_CTLA4_CD80_CTLA4 [syn_CD8_APC]
   rate = (4 * mwca312fd3_d8ba_4758_8e31_38db752910d7 * mwb4781315_e1db_4fc6_973a_26d8396b6ece * mwa6ecee82_0ba9_4e63_8780_1f87ee6a4f25 - mw08e8f9bb_5702_49f3_a3ac_0c34cc675106 * mw8d3313f3_f943_4f43_bfc6_7c06881b0264) * mwc12c0d75_f4f7_4813_b9e6_bb69950e9383
   binding and unbinding of CD80 and CTLA4-CD80-CTLA4 in synapse
167. Reaction_167: CD80_CTLA4 [syn_CD8_APC] + CD80 [syn_CD8_APC] <=> CD80_CTLA4_CD80 [syn_CD8_APC]
   rate = (2 * mwca312fd3_d8ba_4758_8e31_38db752910d7 * mwf371886a_7761_47e4_b511_2613efe789fd * mwb4781315_e1db_4fc6_973a_26d8396b6ece - 2 * mw08e8f9bb_5702_49f3_a3ac_0c34cc675106 * mw17ba42b4_ee87_48ad_9790_ae2707a121a0) * mwc12c0d75_f4f7_4813_b9e6_bb69950e9383
   binding and unbinding of CD80-CTLA4 and CD80 in synapse
168. Reaction_168: CTLA4 [syn_CD8_APC] + CD80_CTLA4_CD80 [syn_CD8_APC] <=> CD80_CTLA4_CD80_CTLA4 [syn_CD8_APC]
   rate = (4 * mwca312fd3_d8ba_4758_8e31_38db752910d7 * mw9ae569ae_3b33_45b6_9a50_834d8f3f5aac * mw17ba42b4_ee87_48ad_9790_ae2707a121a0 - mw08e8f9bb_5702_49f3_a3ac_0c34cc675106 * mw8d3313f3_f943_4f43_bfc6_7c06881b0264) * mwc12c0d75_f4f7_4813_b9e6_bb69950e9383
   binding and unbinding of CTLA4 and CD80-CTLA4-CD80 in synapse
169. Reaction_169: CTLA4 [syn_CD8_APC] + CD86 [syn_CD8_APC] <=> CD86_CTLA4 [syn_CD8_APC]
   rate = (2 * mw1092676c_0e38_4ec1_a66c_0671f5e2c329 * mw9ae569ae_3b33_45b6_9a50_834d8f3f5aac * mwce1243eb_d1f1_4cb4_bdbb_ea50c391bd30 - mwad5c77d5_b4db_40f9_afda_17648eaad325 * mwe0c2d226_7774_44f8_9f45_ffe8a4436b80) * mwc12c0d75_f4f7_4813_b9e6_bb69950e9383
   binding and unbinding of CTLA4 and CD86 in synapse
170. Reaction_170: CD86_CTLA4 [syn_CD8_APC] + CD86 [syn_CD8_APC] <=> CD86_CTLA4_CD86 [syn_CD8_APC]
   rate = (mw1092676c_0e38_4ec1_a66c_0671f5e2c329 * mwe0c2d226_7774_44f8_9f45_ffe8a4436b80 * mwce1243eb_d1f1_4cb4_bdbb_ea50c391bd30 - 2 * mwad5c77d5_b4db_40f9_afda_17648eaad325 * mw2903c189_0c14_47b2_9e95_937c9528c812) * mwc12c0d75_f4f7_4813_b9e6_bb69950e9383
   binding and unbinding of CD86-CTLA4 and CD86 in synapse
171. Reaction_171: CTLA4 [syn_CD8_APC] <=> CTLA4_aCTLA4 [syn_CD8_APC]
   rate = (4 * mwdea633ac_727e_4453_87ab_6a355b15c80f * mw9ae569ae_3b33_45b6_9a50_834d8f3f5aac * mw2b92b3e6_b8ae_46ab_a52d_f8b790e5d267 / mwf90489b8_278e_4084_8206_5dcdec4c7e72 - mwab57e28f_f05f_4d6b_baa3_aac724ee62f6 * mwda458f08_670d_40cf_81d7_1dcffd4fc5d3) * mwc12c0d75_f4f7_4813_b9e6_bb69950e9383
   binding and unbinding of CTLA4 to aCTLA4 on CD8 surface in synapse
172. Reaction_172: CTLA4_aCTLA4 [syn_CD8_APC] + CTLA4 [syn_CD8_APC] <=> CTLA4_aCTLA4_CTLA4 [syn_CD8_APC]
   rate = (2 * mw03ffa7a7_caaa_4cc1_b0b7_c564b29f637a * mwdea633ac_727e_4453_87ab_6a355b15c80f * mw9ae569ae_3b33_45b6_9a50_834d8f3f5aac * mwda458f08_670d_40cf_81d7_1dcffd4fc5d3 - 2 * mwab57e28f_f05f_4d6b_baa3_aac724ee62f6 * mw70c66cb1_8396_47fb_a689_168787cd4296) * mwc12c0d75_f4f7_4813_b9e6_bb69950e9383
   binding and unbinding of CTLA4 to aCTLA4 on CD8 surface in synapse
173. Reaction_173: CD80m [syn_CD8_APC] + CD80m [syn_CD8_APC] <=> CD80 [syn_CD8_APC]
   rate = (mwa64ccb50_c86e_492c_ae99_e77c2b657e1b * mw65537102_4611_4601_83a3_0c137250f8bf * mw65537102_4611_4601_83a3_0c137250f8bf - mwb7b6dffd_7e4a_4b79_bdcd_254a69d06ba5 * mwb4781315_e1db_4fc6_973a_26d8396b6ece) * mwc12c0d75_f4f7_4813_b9e6_bb69950e9383
   self-association and dissociation of CD80 monomers in synapse
174. Reaction_174: CD80m [syn_CD8_APC] + PDL1 [syn_CD8_APC] <=> PDL1_CD80 [syn_CD8_APC]
   rate = (mw88afd67e_f430_4c4c_bec6_53458afdd629 * mw65537102_4611_4601_83a3_0c137250f8bf * mw4cc2b9fa_881b_46df_8eeb_438cbb923440 - mwec734bd3_e9a5_4146_87ff_489639a8c1fb * mw642c7502_2523_496e_bdc6_b5f054a3f253) * mwc12c0d75_f4f7_4813_b9e6_bb69950e9383
   binding and unbinding of CD80 and PDL1 in synapse
175. Reaction_175: PDL1_CD80 [syn_CD8_APC] + CD28 [syn_CD8_APC] <=> PDL1_CD80_CD28 [syn_CD8_APC]
   rate = (mw9bf3cdab_bc2f_46bf_a744_da6e6f3ff67c * mw642c7502_2523_496e_bdc6_b5f054a3f253 * mw1bd5e053_05bd_4e11_8fe5_0f6ff441b9a2 - mw3443cae3_f215_4e9e_94c4_f06868bfe919 * mw351509d3_9906_4cd3_ab0e_1783d0b5a66d) * mwc12c0d75_f4f7_4813_b9e6_bb69950e9383
   binding and unbinding of PDL1-CD80 and CD28 in synapse
176. Reaction_176: PDL1_CD80 [syn_CD8_APC] + CTLA4 [syn_CD8_APC] <=> PDL1_CD80_CTLA4 [syn_CD8_APC]
   rate = (2 * mwca312fd3_d8ba_4758_8e31_38db752910d7 * mw642c7502_2523_496e_bdc6_b5f054a3f253 * mw9ae569ae_3b33_45b6_9a50_834d8f3f5aac - mw08e8f9bb_5702_49f3_a3ac_0c34cc675106 * mwc4db0535_2bc8_4d4f_a347_fabbaec8fa6b) * mwc12c0d75_f4f7_4813_b9e6_bb69950e9383
   binding and unbinding of PDL1-CD80 and CTLA4 in synapse
177. Reaction_177: TPDL1 [syn_CD8_APC] <=> TPDL1_aPDL1 [syn_CD8_APC]
   rate = (2 * mw625882e5_6cc5_4ed5_ab14_9280167293e6 * mw6b8971d6_df2b_41a9_9ee8_5b86bc244912 * mw37a7113f_646b_4e3d_ac1d_dc691b85f166 / mw113945fb_afd9_4d2f_a524_05d52d225e25 - mw212f9abf_90a1_4c57_8260_a104f95b1159 * mw385b28b1_aa86_4793_a1fa_07163c9fc1ce) * mwc12c0d75_f4f7_4813_b9e6_bb69950e9383
   binding and unbinding of PDL1 to aPDL1 on APC surface in synapse
178. Reaction_178: TPDL1_aPDL1 [syn_CD8_APC] + TPDL1 [syn_CD8_APC] <=> TPDL1_aPDL1_TPDL1 [syn_CD8_APC]
   rate = (mwcf774ecf_e582_4170_b4c0_523dfa1f551d * mw625882e5_6cc5_4ed5_ab14_9280167293e6 * mw6b8971d6_df2b_41a9_9ee8_5b86bc244912 * mw385b28b1_aa86_4793_a1fa_07163c9fc1ce - 2 * mw212f9abf_90a1_4c57_8260_a104f95b1159 * mwfd24840d_e5aa_4b0e_a459_8642c84708a0) * mwc12c0d75_f4f7_4813_b9e6_bb69950e9383
   binding and unbinding of PDL1 to PDL1-aPDL1 on APC surface in synapse
179. Reaction_179: nCD4 [V_LN] => (nothing)
   rate = mw444c1b09_80ac_4269_ab06_bd1b8af61404 * mw9c1bc0d9_389b_4c54_bdb5_216c5ec50d0f * mw035384ef_ed4b_4342_8b8b_89b25196e8e8 * mw3b019f93_2e13_476a_afd9_cf697f1427b7
   Naive CD4 activation to Th (antigen-dependent)
180. Reaction_180: (nothing) => aTh [V_LN]
   rate = mw444c1b09_80ac_4269_ab06_bd1b8af61404 * mw9c1bc0d9_389b_4c54_bdb5_216c5ec50d0f * mw035384ef_ed4b_4342_8b8b_89b25196e8e8 * mw3b019f93_2e13_476a_afd9_cf697f1427b7 * mwdbf2a8a6_668e_4c40_a782_de9894f9b2bc
   Naive CD4 activation to Th (antigen-dependent, clonal expansion)
181. Reaction_181: aTh [V_LN] => (nothing)
   rate = mw266cb997_d610_42fd_a618_296f54822003 / mwdaa0b6ca_9141_444c_b79e_176002e1d8c8 * mw6b88e968_31ec_44c0_987d_d510d0ce7abe
   aTh cell proliferation
182. Reaction_182: (nothing) => Th [V_LN]
   rate = mw266cb997_d610_42fd_a618_296f54822003 / mwdaa0b6ca_9141_444c_b79e_176002e1d8c8 * 2^mwdaa0b6ca_9141_444c_b79e_176002e1d8c8 * mw6b88e968_31ec_44c0_987d_d510d0ce7abe
   aTh cell proliferation
183. Reaction_183: Th [V_T] => Treg [V_T]
   rate = mw4864b5fb_5b02_4b20_b8cb_5d277c55a94d * mw835755ed_e79c_4241_a3e5_3a1b98a66450 * mw120ce9f7_e580_4672_83b8_9aa1b70ef10e * mwfa39854c_5701_4b47_a1f8_bd6845cb1c0c
   Differentiation between Treg and Th Cells
184. Reaction_184: Th [V_C] => (nothing)
   rate = mw682af6b9_cc89_4873_9573_dac39e8d97c9 * mwe77450e3_1aaf_45e1_afa9_10507f1cf235
   T cell death in the central compartment
185. Reaction_185: Th [V_P] => (nothing)
   rate = mw682af6b9_cc89_4873_9573_dac39e8d97c9 * mwc1f32cc7_82a2_41a8_ade5_bd91a60c2127
   T cell death in the peripheral compartment
186. Reaction_186: Th [V_LN] => (nothing)
   rate = mw682af6b9_cc89_4873_9573_dac39e8d97c9 * mwd4d48f31_a9c8_4eaa_9546_83215addaff2
   T cell death in the lymph node compartment
187. Reaction_187: Th [V_T] => (nothing)
   rate = mw682af6b9_cc89_4873_9573_dac39e8d97c9 * mw835755ed_e79c_4241_a3e5_3a1b98a66450
   Th cell death in the tumor compartment (regular turnover, not exhaustion)
188. Reaction_188: Th [V_T] => Th_exh [V_T]
   rate = mw8917ab6e_e7bf_462b_bb89_4a7cb73c6f44 * mw835755ed_e79c_4241_a3e5_3a1b98a66450 * mwd1549caa_70e1_4889_b902_26e880d64e4c / (mwd1549caa_70e1_4889_b902_26e880d64e4c + mw94f29521_e113_493f_a4a8_47042b12ec87 + mw0ebcbcfd_1ae1_4b65_978f_4079890aa5d9)
   Baseline Th exhaustion from chronic antigen exposure
189. Reaction_189: Th [V_T] => Th_exh [V_T]
   rate = mwea6a90f3_1fa8_44c2_8f07_cdfc5024e159 * mw835755ed_e79c_4241_a3e5_3a1b98a66450 * mw6c3efe56_f26f_4ec7_9b23_7ab45243745a
   Th exhaustion driven by TGFβ (cell-specific EC50 via H_TGFb_Th_exh)
190. Reaction_190: Th [V_T] => Th_exh [V_T]
   rate = mw23a009f5_23a0_4cc0_8660_956fae85e948 * mw835755ed_e79c_4241_a3e5_3a1b98a66450 * mwbb0d30c4_09ad_4886_bcd0_fa9a4b39f54c / (mwd1549caa_70e1_4889_b902_26e880d64e4c^2 + mwbb0d30c4_09ad_4886_bcd0_fa9a4b39f54c)
   Th clearance upon antigen clearance
191. Reaction_191: Th [V_C] => Th [V_P]
   rate = mw943e738d_e409_40e2_9b39_5ec19b4f69d3 * mwe77450e3_1aaf_45e1_afa9_10507f1cf235
   T cell transport into the peripheral compartment
192. Reaction_192: Th [V_P] => Th [V_C]
   rate = mw98a4b1f2_72fa_42ad_aab5_58c66a7f44e1 * mwc1f32cc7_82a2_41a8_ade5_bd91a60c2127
   T cell transport out of the peripheral compartment
193. Reaction_193: Th [V_C] => Th [V_T]
   rate = mwb91fe223_dac4_4030_a256_ef2c54025b1c * mw026862eb_87b1_405a_b373_64e65f51ca39 * mwe77450e3_1aaf_45e1_afa9_10507f1cf235 * mwd1549caa_70e1_4889_b902_26e880d64e4c^2 / (mwd1549caa_70e1_4889_b902_26e880d64e4c^2 + mwbb0d30c4_09ad_4886_bcd0_fa9a4b39f54c) * (1 - mw9927ac08_6bc8_4805_b0d3_f9b2d9336169)
   T cell transport into the tumor compartment (reduced by CXCL12-mediated exclusion)
194. Reaction_194: Th [V_LN] => Th [V_C]
   rate = mwc15b4498_48dc_4e0e_a8d4_0b032511d67c * mwd4d48f31_a9c8_4eaa_9546_83215addaff2
   T cell transport out of the lymph node compartment
195. Reaction_195: (nothing) => Th [V_T]
   rate = mwa1b6b3f6_928b_4a74_9a53_32bd80d277e2 * mw835755ed_e79c_4241_a3e5_3a1b98a66450 * (1 - mw835755ed_e79c_4241_a3e5_3a1b98a66450 / (mwa2f7ec8f_4532_4a75_9695_2315c0e0d5b3 * mw026862eb_87b1_405a_b373_64e65f51ca39 * (1 + mw8d0e54cf_e4df_456b_b112_819aa1ec4ad7 * mwea51f880_42e2_46c3_b096_790855a8161e / (mwea51f880_42e2_46c3_b096_790855a8161e + mwb6fa3055_6b5b_4934_a9f1_9ebe757844e5)) + mw0ebcbcfd_1ae1_4b65_978f_4079890aa5d9))
   Tumor-local Th proliferation with CD8-scaled carrying capacity
196. Reaction_196: (nothing) => IL2 [V_LN]
   rate = mw051b4314_551d_4c82_bea2_950632bdc09c * mw1bf0767f_74a5_4218_a764_c4c1a9bea422
   IL2 secretion from activated CD8 T cells (clone-specific, TCR-triggered)
197. Reaction_197: (nothing) => IL2 [V_LN]
   rate = mw051b4314_551d_4c82_bea2_950632bdc09c * mw6b88e968_31ec_44c0_987d_d510d0ce7abe
   IL2 secretion from activated Th cells (clone-specific, TCR-triggered)
198. Reaction_198: (nothing) => IFNg [V_T]
   rate = mw49b99de1_86c9_4dae_840d_44c01dd40d8c * mwea51f880_42e2_46c3_b096_790855a8161e
   IFNg secretion from CD8 T cells in tumor (clone-specific effectors)
199. Reaction_199: (nothing) => IFNg [V_T]
   rate = mw06cf4697_bda9_4e77_89d1_fd0d9c8af9ab * mw835755ed_e79c_4241_a3e5_3a1b98a66450
   IFNg secretion from Th cells in tumor (clone-specific effectors)
200. Reaction_200: IL2 [V_LN] => (nothing)
   rate = mw8d31b6da_dca1_44dc_b325_1d3dc642e781 * mwebf7c53f_a1ec_4a98_8251_f3ee02c455cb * mwb51ea78d_e990_44a9_a2cb_9434d79d0167
   IL2 degradation
201. Reaction_201: IL2 [V_LN] => (nothing)
   rate = mw9ac919e3_8ac3_440c_b287_5b201fead129 * mw2a3d912b_775e_431b_bba5_1218b430ddab * mwe8c68c17_ca2f_4388_84ae_495f693da69b * mwebf7c53f_a1ec_4a98_8251_f3ee02c455cb / (mwb4dde5ea_a479_48f6_856f_85179091edfa + mwebf7c53f_a1ec_4a98_8251_f3ee02c455cb)
   IL2 consumption by CD8 T cells
202. Reaction_202: IL2 [V_LN] => (nothing)
   rate = mwe4829a05_813b_4086_8862_7c776763b528 * mw2a3d912b_775e_431b_bba5_1218b430ddab * mw08344006_99d4_429e_bf2b_45729ce116d3 * mwebf7c53f_a1ec_4a98_8251_f3ee02c455cb / (mwfdbdf91b_8c70_42f7_a604_b38fe7360c42 + mwebf7c53f_a1ec_4a98_8251_f3ee02c455cb)
   IL2 consumption by Tregs
203. Reaction_203: IFNg [V_T] => (nothing)
   rate = mwf4b88724_d2ea_4fd1_acd4_5a417bec6829 * mwb2ccf7c6_c4e4_4a20_83ea_a8eb8bd4c7e9 * mw026862eb_87b1_405a_b373_64e65f51ca39
   IFNg degradation in tumor
204. Reaction_204: (nothing) => TGFb [V_T]
   rate = mw7de9d17a_f93d_4b8c_a5e6_109cd995b89c * (mw7ad7a09a_e473_4437_b8bc_2c5d7fa9e152 * mw098e3d7f_516f_4cf3_a4dc_ca2d2d6dbae6 - mw10075d85_3f3c_4d0f_aed0_c30c0fe962d0) * mw026862eb_87b1_405a_b373_64e65f51ca39
   Bioactive TGFb baseline production by PDAC cancer cells (scaled by f_active_TGFb).
205. Reaction_205: (nothing) => TGFb [V_T]
   rate = mw7ad7a09a_e473_4437_b8bc_2c5d7fa9e152 * mwf6bcd51c_828f_4b6b_b334_57342deec46f * mw65ac5221_2587_4aed_acf4_e601a5cf3d62
   Bioactive TGFb secretion by Tregs in tumor (scaled by f_active_TGFb).
206. Reaction_206: nCD4 [V_LN] => (nothing)
   rate = mw7ab47c77_72fb_46d6_8375_4d2e6bb94c04 * mw9c1bc0d9_389b_4c54_bdb5_216c5ec50d0f * mw035384ef_ed4b_4342_8b8b_89b25196e8e8 * mw3b019f93_2e13_476a_afd9_cf697f1427b7
   Naive CD4 activation to Tfh (antigen-dependent)
207. Reaction_207: (nothing) => aTfh [V_LN]
   rate = mw7ab47c77_72fb_46d6_8375_4d2e6bb94c04 * mw9c1bc0d9_389b_4c54_bdb5_216c5ec50d0f * mw035384ef_ed4b_4342_8b8b_89b25196e8e8 * mw3b019f93_2e13_476a_afd9_cf697f1427b7 * mwdbf2a8a6_668e_4c40_a782_de9894f9b2bc
   Naive CD4 activation to Tfh (antigen-dependent, clonal expansion)
208. Reaction_208: aTfh [V_LN] => (nothing)
   rate = mw266cb997_d610_42fd_a618_296f54822003 / mwdaa0b6ca_9141_444c_b79e_176002e1d8c8 * mw516be443_abd4_49a7_b0e2_4817ca63fa3d
   aTfh cell proliferation
209. Reaction_209: (nothing) => Tfh [V_LN]
   rate = mw266cb997_d610_42fd_a618_296f54822003 / mwdaa0b6ca_9141_444c_b79e_176002e1d8c8 * 2^mwdaa0b6ca_9141_444c_b79e_176002e1d8c8 * mw516be443_abd4_49a7_b0e2_4817ca63fa3d
   aTfh cell proliferation
210. Reaction_210: Tfh [V_C] => (nothing)
   rate = mw682af6b9_cc89_4873_9573_dac39e8d97c9 * mwdcfe19dd_54a1_4611_a41b_788273b821c5
   Tfh death in the central compartment
211. Reaction_211: Tfh [V_P] => (nothing)
   rate = mw682af6b9_cc89_4873_9573_dac39e8d97c9 * mwd0bfddb9_6fc7_4965_a0fe_f114e19e9552
   Tfh death in the peripheral compartment
212. Reaction_212: Tfh [V_LN] => (nothing)
   rate = mw682af6b9_cc89_4873_9573_dac39e8d97c9 * mwe0c41b0a_bc90_4dd8_81df_cb8426e9c646
   Tfh death in the lymph node compartment
213. Reaction_213: Tfh [V_T] => (nothing)
   rate = mw682af6b9_cc89_4873_9573_dac39e8d97c9 * mwa4bbdd3b_a87f_45f7_a410_a07965c9ba13
   Tfh death in the tumor compartment
214. Reaction_214: Tfh [V_T] => (nothing)
   rate = mw23a009f5_23a0_4cc0_8660_956fae85e948 * mwa4bbdd3b_a87f_45f7_a410_a07965c9ba13 * mwbb0d30c4_09ad_4886_bcd0_fa9a4b39f54c / (mwd1549caa_70e1_4889_b902_26e880d64e4c^2 + mwbb0d30c4_09ad_4886_bcd0_fa9a4b39f54c)
   Tfh clearance upon antigen clearance
215. Reaction_215: Tfh [V_C] => Tfh [V_P]
   rate = mw943e738d_e409_40e2_9b39_5ec19b4f69d3 * mwdcfe19dd_54a1_4611_a41b_788273b821c5
   Tfh transport into the peripheral compartment
216. Reaction_216: Tfh [V_P] => Tfh [V_C]
   rate = mw98a4b1f2_72fa_42ad_aab5_58c66a7f44e1 * mwd0bfddb9_6fc7_4965_a0fe_f114e19e9552
   Tfh transport out of the peripheral compartment
217. Reaction_217: Tfh [V_C] => Tfh [V_T]
   rate = mwb91fe223_dac4_4030_a256_ef2c54025b1c * mw026862eb_87b1_405a_b373_64e65f51ca39 * mwdcfe19dd_54a1_4611_a41b_788273b821c5 * mwd1549caa_70e1_4889_b902_26e880d64e4c^2 / (mwd1549caa_70e1_4889_b902_26e880d64e4c^2 + mwbb0d30c4_09ad_4886_bcd0_fa9a4b39f54c) * (1 - mw9927ac08_6bc8_4805_b0d3_f9b2d9336169)
   Tfh transport into the tumor compartment (reduced by CXCL12-mediated exclusion)
218. Reaction_218: Tfh [V_LN] => Tfh [V_C]
   rate = mwc15b4498_48dc_4e0e_a8d4_0b032511d67c * mwe0c41b0a_bc90_4dd8_81df_cb8426e9c646
   Tfh transport out of the lymph node compartment
219. Reaction_219: (nothing) => nB [V_C]
   rate = mwe6d95c02_7b34_46a9_a413_fcd6b8fb5e5d
   Marrow output of naive B cells to blood
220. Reaction_220: nB [V_C] => (nothing)
   rate = mwc6018287_08cd_420c_a437_d4ed3f756ea7 * mw786db59f_aae0_4151_93ab_2e3ff4e17f03
   Naive B cell death in the central compartment
221. Reaction_221: nB [V_LN] => (nothing)
   rate = mwc6018287_08cd_420c_a437_d4ed3f756ea7 * mwcf1c4bdc_189c_4730_81bd_c0d768e53466
   Naive B cell death in the lymph node
222. Reaction_222: nB [V_C] => nB [V_LN]
   rate = mw67fe5526_341a_416a_8c3a_10499a9a7d3f * mw786db59f_aae0_4151_93ab_2e3ff4e17f03
   Naive B cell entry into the lymph node
223. Reaction_223: nB [V_LN] => nB [V_C]
   rate = mw33001dea_e22f_4aa0_93fe_5c41a225365a * mwcf1c4bdc_189c_4730_81bd_c0d768e53466
   Naive B cell exit from the lymph node
224. Reaction_224: nB [V_LN] => (nothing)
   rate = mwa707ad64_bac4_4814_ac5c_f3afd808ff52 * mw035384ef_ed4b_4342_8b8b_89b25196e8e8 * mwe0c41b0a_bc90_4dd8_81df_cb8426e9c646 / (mwe0c41b0a_bc90_4dd8_81df_cb8426e9c646 + mwaa5e2354_26e9_46fa_9874_8e2baba13fde) * mwcf1c4bdc_189c_4730_81bd_c0d768e53466
   Naive B activation (antigen + Tfh help)
225. Reaction_225: (nothing) => aB [V_LN]
   rate = mwa707ad64_bac4_4814_ac5c_f3afd808ff52 * mw035384ef_ed4b_4342_8b8b_89b25196e8e8 * mwe0c41b0a_bc90_4dd8_81df_cb8426e9c646 / (mwe0c41b0a_bc90_4dd8_81df_cb8426e9c646 + mwaa5e2354_26e9_46fa_9874_8e2baba13fde) * mwcf1c4bdc_189c_4730_81bd_c0d768e53466 * mweae694fd_8702_4624_b58f_3d89710d79be
   Naive B activation (antigen + Tfh help, clonal expansion)
226. Reaction_226: aB [V_LN] => (nothing)
   rate = mwce0ee109_2a87_420a_b103_ef0c1b7c49fd / mwdaa0b6ca_9141_444c_b79e_176002e1d8c8 * mw3fd1067c_a949_40a3_b062_72b0a4822913
   Activated B proliferation
227. Reaction_227: (nothing) => B [V_LN]
   rate = mwce0ee109_2a87_420a_b103_ef0c1b7c49fd / mwdaa0b6ca_9141_444c_b79e_176002e1d8c8 * 2^mwdaa0b6ca_9141_444c_b79e_176002e1d8c8 * mw3fd1067c_a949_40a3_b062_72b0a4822913
   Activated B proliferation (clonal burst)
228. Reaction_228: B [V_C] => (nothing)
   rate = mwe7c007ad_fc88_4372_ba01_05ee93dabc23 * mw16e989c9_a187_49b7_b111_e22449c185d0
   B cell death in the central compartment
229. Reaction_229: B [V_P] => (nothing)
   rate = mwe7c007ad_fc88_4372_ba01_05ee93dabc23 * mw180b0221_5852_46b4_b26e_a4ab75bf814e
   B cell death in the peripheral compartment